A KEGG ortholog group

Functional classification
- KEGG Orthology (KO) > Brite Hierarchies > Protein families: genetic information processing > Ribosome biogenesis
- KEGG Orthology (KO) > Brite Hierarchies > RNA family > Non-coding RNAs
- Ribosome biogenesis > Related small nucleolar RNAs > Box H/ACA snoRNAs > SnoRNAs act as guides for pseudouridynation
- Non-coding RNAs > Small nucleolar RNA

The ortholog described above: small nucleolar RNA SNORA60/71
KEGG ortholog K26344
Symbol: SNORA60_71, ACA60, U71

Genes in model organisms
- Homo sapiens (human): 124904974, 124904975, SNORA71B, SNORA71A, SNORA71E, SNORA60, SNORA71C, SNORA71D
- Mus musculus (house mouse): Gm25683, Gm24163, Gm24031, Gm24258, Gm22797, Gm25853, Gm22684, Gm23925, Gm24411, Gm25129, Gm25187, Gm25592, Gm25402
- Rattus norvegicus (rat): Snora71f, 120097665, Snora71d, 120101212, Snora71c, Snora60, 120101987, Snora71e, Snora71a, 120102609

References
- Kiss AM et al. Human box H/ACA pseudouridylation guide RNA machinery. Mol Cell Biol 24:5797-807 (2004) doi:10.1128/MCB.24.13.5797-5807.2004
